kifunensine
Bos taurus, Comparative Toxicogenomics Database, MeSH C065629

Kifunensine results in decreased expression of protein:
- HSPA5, TP53 (PMID 31339623)
